Relations of Homo sapiens PCNX3 in Comparative Toxicogenomics Database, through Pathway Commons
This database curates links between chemicals and genes. Its gene-to-gene pairs are inferred by rule, often only because both genes are linked to the same chemical, so the cited papers may not show a direct effect.

PCNX3 is affected by Aflatoxin B2 alpha [PMID 30157460]; CGP 52608 [PMID 28238834]; FR900359 [PMID 37730182]; acrylamide [PMID 32763439]; aflatoxin B1 [PMID 30157460]; benzo[a]pyrene [PMID 30157460]; caffeine [PMID 35688186]; cyclosporin A [PMID 25562108]; dicrotophos [PMID 28302478]; doxorubicin [PMID 29803840]; kojic acid [PMID 16595896]; ozone [PMID 35430440]; paracetamol [PMID 26690555]; quercetin [PMID 21632981]; selenomethionine [PMID 17222674]; sodium arsenite [PMID 30528433, 34032870]; sunitinib [PMID 31533062]; valproic acid [PMID 29154799].
PCNX3 is in a complex with RORA.